Poly(ADP-ribose) glycohydrolase (gene PARG, UniProt Q86W56, HMDBP10629, locus 10q11.23)

Organism: Homo sapiens
Type: enzyme
EC: 3.2.1.143
Location: Isoform 3:Cytoplasm
General function: Involved in poly(ADP-ribose) glycohydrolase activity
Specific function: Poly(ADP-ribose) synthesized after DNA damage is only present transiently and is rapidly degraded by poly(ADP-ribose) glycohydrolase. Poly(ADP-ribose) metabolism may be required for maintenance of the normal function of neuronal cells
Domains: PARG_cat (PF05028)

Associated metabolites:
ADP

Gene Ontology:
Function: hydrolase activity, acting on glycosyl bonds; poly(adp-ribose) glycohydrolase activity; hydrolase activity, hydrolyzing o-glycosyl compounds; catalytic activity; hydrolase activity
Process: metabolic process; primary metabolic process; carbohydrate metabolic process

References:
PMID 14702039, PMID 15489334, PMID 19608861, PMID 18669648, PMID 19690332, PMID 15302935, PMID 18187866, PMID 14527731, PMID 15212953, PMID 10449915